Activating signal cointegrator 1 complex subunit 3 (gene ASCC3, UniProt Q8N3C0, HMDBP11619, locus 6q16); also called ASC-1 complex subunit p200, Helicase, ATP binding 1, Trip4 complex subunit p200, ASC1p200

Organism: Homo sapiens
EC: 5.6.2.4
Specific function: 3'-5' DNA helicase involved in repair of alkylated DNA. Promotes DNA unwinding to generate single-stranded substrate needed for ALKHB3, enabling ALKHB3 to process alkylated N3-methylcytosine (3mC) within double-stranded regions. Enhances NF-kappa-B, SRF and AP1 transactivation.
Domains: Sec63 (PF02889)

Associated metabolites
Adenosine triphosphate; Water; ADP; Phosphate

Gene Ontology
Biological process: DNA dealkylation involved in DNA repair; cell proliferation; transcription, DNA-dependent; regulation of transcription, DNA-dependent
Cellular component: cytoplasm; nucleus
Molecular function: nucleic acid binding; ATP-dependent 3'-5' DNA helicase activity; ATP binding